anthra[2,3-b]furo[3,2-d]furan-5,10-dione, 3a,12a-dihydro-4,6,8-trihydroxy-, (3aS-cis)- (cpd22595) in ModelSEED biochemistry

formula C18H10O7, charge 0, mass 338.0; SMILES O=C1c2cc(O)cc(O)c2C(=O)c2c1cc1c(c2O)[C@@H]2C=CO[C@@H]2O1; InChIKey SJNDYXPJRUTLNW-ULCDLSAGSA-N

Synonyms: (3aS,12aR)-4,6-dihydroxy-5,10-dioxo-3a,5,10,12a-tetrahydroanthra[2,3-b]furo[3,2-d]furan-8-olate; Versicolorin A; versicolorin; versicolorin A

KEGG C20583; MetaCyc CPD-10176; ChEBI 77976

Formed in:
- NADPH + Versicolorin C => NADP + 3 H+ + anthra[2,3-b]furo[3,2-d]furan-5,10-dione, 3a,12a-dihydro-4,6,8-trihydroxy-, (3aS-cis)- (rxn25622)
- 6-Demethylsterigmatocystin => anthra[2,3-b]furo[3,2-d]furan-5,10-dione, 3a,12a-dihydro-4,6,8-trihydroxy-, (3aS-cis)- (rxn25624)
- NADPH + O2 + H+ + Versicolorin C => 2 H2O + NADP + anthra[2,3-b]furo[3,2-d]furan-5,10-dione, 3a,12a-dihydro-4,6,8-trihydroxy-, (3aS-cis)- (rxn40270)
- NADP + Versicolorin C <=> NADPH + H+ + anthra[2,3-b]furo[3,2-d]furan-5,10-dione, 3a,12a-dihydro-4,6,8-trihydroxy-, (3aS-cis)- (rxn46181)
Consumed in:
- H+ + anthra[2,3-b]furo[3,2-d]furan-5,10-dione, 3a,12a-dihydro-4,6,8-trihydroxy-, (3aS-cis)- + Donor-H2 <=> Acceptor + (4S,8R)-2,13,16,20-tetrahydroxy-7,9-dioxapentacyclo[10.8.0.0(3,10).0(4,8).0(14,19)]icosa-1(12),2,5,10,13,16,19-heptaen-18-one (rxn58447)